Relations of Homo sapiens BORCS8 in Comparative Toxicogenomics Database, through Pathway Commons
This database curates links between chemicals and genes. Its gene-to-gene pairs are inferred by rule, often only because both genes are linked to the same chemical, so the cited papers may not show a direct effect.

BORCS8 has its expression controlled by NOG [PMID 27188386].
BORCS8 is affected by BKM120 [PMID 36139627]; CH-223191 [PMID 28655636]; acrylamide [PMID 28959563, 32763439]; aristolochic acid A [PMID 33212167]; belinostat [PMID 26272509, 27188386]; caffeine [PMID 35688186]; cisplatin [PMID 27392435]; dorsomorphin [PMID 27188386]; silicon dioxide [PMID 25895662]; sotorasib [PMID 36139627]; sunitinib [PMID 31533062]; trametinib [PMID 36139627]; valproic acid [PMID 23179753, 24383497, 25192806, 25979313, 26272509, 27188386 and 1 more]; vorinostat [PMID 27188386].